Relations of Homo sapiens CHD4 in Comparative Toxicogenomics Database, through Pathway Commons
Gene-to-gene relations here were derived automatically, often by joining two papers through a shared chemical. They need not mean that one gene acts on the other.

CHD4 has its expression controlled by FGF2 [PMID 37664457]; INS [PMID 28628672]; NOG [PMID 27188386].
CHD4 has its state changed by OGA.
CHD4 is affected by 1-chloro-2,4-dinitrobenzene; 2,2',4,4'-Tetrabromodiphenyl ether [PMID 31675489]; 2-methylcholine [PMID 21179406]; 3-isobutyl-1-methyl-7H-xanthine [PMID 28628672]; 4,4'-sulfonyldiphenol [PMID 28628672, 31601247]; Delta(9)-tetrahydrocannabinol [PMID 18454173]; FR900359 [PMID 37730182]; Radon [PMID 30008631]; Selenium [PMID 19244175]; acrolein [PMID 32699268]; all-trans-retinoic acid [PMID 33167477]; alpha-pinene [PMID 32699268]; benzatropine [PMID 34122009]; bisphenol A [PMID 31601247]; bisphenol F [PMID 28628672]; butyric acid [PMID 27231347]; cadmium dichloride [PMID 26472689]; caffeine [PMID 35688186]; clozapine [PMID 34122009]; coumarin [PMID 35688186]; dexamethasone [PMID 28628672]; diazinon [PMID 22964155]; dicrotophos [PMID 28302478]; dorsomorphin [PMID 27188386]; doxorubicin [PMID 29803840].
CHD4 is affected by enzyme inhibitor [PMID 23301498]; hemin [PMID 27231347]; hydrogen peroxide [PMID 20044591]; indometacin [PMID 28628672]; ivermectin [PMID 32959892]; lead(0) [PMID 28903495]; methylmercury chloride [PMID 23179753, 26272509, 27188386]; ozone [PMID 32699268]; paracetamol [PMID 21420995, 33387578]; perfluorooctanoic acid [PMID 26879310]; ribonucleotide; testosterone enanthate [PMID 17440010]; thimerosal [PMID 27188386]; torcetrapib [PMID 23228038]; volatile organic compound [PMID 32699268]; vorinostat [PMID 27188386].
CHD4 is in a complex with HBG2; OGT.